Type: small molecule
Organism: Homo sapiens

Targets:
1. [this small molecule] up-regulates the activity of GABA-A (protein family) by chemical activation. PMID 18790874
2. [this small molecule] up-regulates the activity of GABA-A (a1-b1-g2) receptor (complex) by chemical activation. PMID 18790874
3. [this small molecule] up-regulates the activity of GABA-A (a2-b1-g2) receptor (complex) by chemical activation. PMID 18790874
4. [this small molecule] up-regulates the activity of GABA-A (a3-b1-g2) receptor (complex) by chemical activation. PMID 18790874
5. [this small molecule] up-regulates the activity of GABA-A (a4-b1-g2) receptor (complex) by chemical activation. PMID 18790874
6. [this small molecule] up-regulates the activity of GABA-A (a4-b2-d) receptor (complex) by chemical activation. PMID 18790874
7. [this small molecule] up-regulates the activity of GABA-A (a4-b3-d) receptor (complex) by chemical activation. PMID 18790874
8. [this small molecule] up-regulates the activity of GABA-A (a5-b1-g2) receptor (complex) by chemical activation. PMID 18790874
9. [this small molecule] up-regulates the activity of GABA-A (a6-b1-g2) receptor (complex) by chemical activation. PMID 18790874
10. [this small molecule] up-regulates the activity of GABA-A (a6-b2-d) receptor (complex) by chemical activation. PMID 18790874
11. [this small molecule] up-regulates the activity of GABA-A (a6-b3-d) receptor (complex) by chemical activation. PMID 18790874
12. [this small molecule] up-regulates the activity of GABA-B receptor (complex) by chemical activation. PMID 9872316, PMID 18790874

Regulator: gamma-aminobutyric acid
Identifier: CHEBI:16865